Organism: Mycolicibacterium smegmatis (strain ATCC 700084 / mc(2)155) (Mycobacterium smegmatis)

Sub-pathway: CoA from (R)-pantothenate
Step 1 of 5: Pantothenate kinase, gene coaA (MSMEG_5252), UniProt A0R2V9, EC 2.7.1.33
  (R)-pantothenate + ATP = (R)-4'-phosphopantothenate + ADP + H(+) [RHEA:16373]
  Location: Cytoplasm
  Evidence for the pathway: by sequence model
Step 1 of 5: Type III pantothenate kinase, gene coaX (MSMEG_6096), UniProt A0R579, EC 2.7.1.33
  (R)-pantothenate + ATP = (R)-4'-phosphopantothenate + ADP + H(+) [RHEA:16373]
  Cofactors: NH4(+), K(+)
  Location: Cytoplasm
  Evidence for the pathway: by sequence model
Step 2 of 5: Coenzyme A biosynthesis bifunctional protein CoaBC, gene coaBC (MSMEG_3054), UniProt A0QWT2, EC 4.1.1.36, 6.3.2.5
  N-[(R)-4-phosphopantothenoyl]-L-cysteine + H(+) = (R)-4'-phosphopantetheine + CO2 [RHEA:16793]
  (R)-4'-phosphopantothenate + L-cysteine + CTP = N-[(R)-4-phosphopantothenoyl]-L-cysteine + CMP + diphosphate + H(+) [RHEA:19397]
  Cofactors: Mg(2+), FMN
  Regulation: Two related chemical scaffolds that potently inhibit the activity of the CoaB moiety of CoaBC through a cryptic allosteric site that sits in the dimer interface region of the CoaB enzyme were identified.
  Evidence for the pathway: by sequence model
Step 3 of 5: Coenzyme A biosynthesis bifunctional protein CoaBC, gene coaBC (MSMEG_3054), UniProt A0QWT2, EC 4.1.1.36, 6.3.2.5
  N-[(R)-4-phosphopantothenoyl]-L-cysteine + H(+) = (R)-4'-phosphopantetheine + CO2 [RHEA:16793]
  (R)-4'-phosphopantothenate + L-cysteine + CTP = N-[(R)-4-phosphopantothenoyl]-L-cysteine + CMP + diphosphate + H(+) [RHEA:19397]
  Cofactors: Mg(2+), FMN
  Regulation: Two related chemical scaffolds that potently inhibit the activity of the CoaB moiety of CoaBC through a cryptic allosteric site that sits in the dimer interface region of the CoaB enzyme were identified.
  Function: Catalyzes two sequential steps in the biosynthesis of coenzyme A. In the first step cysteine is conjugated to 4'-phosphopantothenate to form 4-phosphopantothenoylcysteine. In the second step the latter compound is decarboxylated to form 4'-phosphopantotheine.
  Evidence for the pathway: by sequence model
Step 4 of 5: Phosphopantetheine adenylyltransferase, gene coaD (MSMEG_2414), UniProt A0QV16, EC 2.7.7.3
  (R)-4'-phosphopantetheine + ATP + H(+) = 3'-dephospho-CoA + diphosphate [RHEA:19801]
  Cofactors: Mg(2+)
  Location: Cytoplasm
  Evidence for the pathway: by sequence model

Pathway: coenzyme A biosynthesis (cofactor biosynthesis) in Mycolicibacterium smegmatis (strain ATCC 700084 / mc(2)155) (Mycobacterium smegmatis).
